Flower development

Organism: Oryza sativa
Source: Plant Reactome R-OSA-9609102; GO: flower development (GO:0009908)

Parent pathway: Reproductive structure development
Sub-pathways:
- Carpel development
- Lodicule development
- Ovule development
- Stamen development
- Floral bracts development

In rice, basic unit of inflorescence is spikelet and each spikelet consists two rudimentary glumes, two sterile lemmas, and one fertile floret. The rice floret contains two bract-like structures (a lemma and a palea) hypothesized to be whorl-1 organs, two fleshy organs (lodicules) considered to be equivalent to eudicot petals, six stamens (whorl 3), and one pistil (whorl 4). In ABCDE model of rice flower development, many BCDE genes exhibit conserved or semi-conserved function in flower morphogenesis; however, A-class and E-class genes have novel functions in flower development compared to Arabidopsis. Rice genome contains five SEP-like genes, OsMADS1/LEAFY HULL STERILE1 (LHS1), OsMADS5, OsMADS7, OsMADS8, and OsMADS34 and knockdown of four of them, i.e. OsMADS1, OsMADS5, OsMADS7, and OsMADS8 resulted in the homeotic transformation of all floral organs into leaf-like organs with the exception of lemma, indicated SEP-like genes play a conserved role of ‘‘E’’function in specifying floral determinacy and organ identities (Cui et al., 2010). Developmental regulation of all floral whorls and meristem fate specification is accomplished by the interaction between OsMADS1 and OsMADS6 (Ohmori et al., 2009; Li et al., 2010, 2011a), and the direct repression of OsMADS34 expression by OsMADS1 mediates the spikelet-to-floret meristem transition, meristem maintenance, determinacy, and lateral organ development through multiple signaling pathways (Khanday et al., 2013). Interactions of OsMADS1 with OsMADS16 (a B-class gene), OsMADS3, OsMADS58 (C-class genes), and OsMADS13 (a D-class gene), respectively, and diversified regulatory functions of OsMADS1 and OsMADS6 play important role in specifying rice floral organ and meristem identity (Hu et al., 2015).
References, PMID: 21804566, 27250748, 22933119, 9339904, 17409064, 14704206, 11828031, 21810995, 14558657, 20003164, 16326928, 21444646, 26096631, 26259187, 17640358, 19820190, 16146529, 10528264, 29717020, 20822505, 19933267, 28066457, 21297036, 21784949, 12506001, 21175891, 27689766, 20038961, 17877710, 20395452, 14729915, 25279942, 18378529

Steps (the source gives no order; links and order are inferred where one step's product is used by another):

1. Formation of Hd3a:14-3-3protein heterotetramer
14-3-3 proteins act as intracellular receptors for Hd3a. Both the proteins form heterotetramer in cytosol and Hd3a–14-3-3 complex enters the nucleus when OsFD1 is being expressed in the shoot apex cells (Taoka et al., 2011).
Reaction: 2 GF14C + 2 Hd3a -> Hd3a:GF14C heterotetramer
Takes place in: cytosol
Where:
  Hd3a:GF14C heterotetramer = complex of 2 GF14C, 2 Hd3a
References, PMID: 21804566
Followed by: step 2

2. Translocation of Hd3a:14-3-3 protein heterotetramer
14-3-3 proteins act as intracellular receptors for Hd3a. Both the proteins form heterotetramer in cytosol and Hd3a–14-3-3 complex enters the nucleus when OsFD1 is being expressed in the shoot apex cells (Taoka et al., 2011).
Reaction: Hd3a:GF14C heterotetramer [cytosol] -> Hd3a:GF14C heterotetramer [nucleoplasm]
References, PMID: 21804566
Followed by: step 3

3. Formation of florigen activation complex
Hd3a–14-3-3 complex enters the nucleus and forms a ternary complex with OsFD1. This ternary complex is called florigen activation complex (FAC) (Taoka et al., 2011).
Reaction: Hd3a:GF14C heterotetramer + 2 FD1 (Os09g0540800) -> Florigen activation complex
Takes place in: nucleoplasm
Where:
  Florigen activation complex = complex of 2 GF14C, 2 Hd3a, 2 FD1 (Os09g0540800)
References, PMID: 21804566
Followed by: step 4

4. Transcription of MADS15
Florigen activation complex (FAC) activates transcription of OsMADS15, leading to floral induction (Taoka et al., 2011).
Reaction: MADS15 gene (LOC4342214) -> MADS15 mRNA
Takes place in: nucleoplasm
Positive regulators: Florigen activation complex
References, PMID: 21804566
Followed by: step 5

5. Translation of MADS15
OsMADS15 is mainly responsible for the growth of outer whorl organs (empty glumes and palea/lemma) (Wu et al., 2017).
Reaction: MADS15 mRNA -> MADS15
Takes place in: nucleoplasm
References, PMID: 27689766
Followed by: step 25

6. Expression of MADS1
Reaction: MADS1 gene (LOC4332059) -> MADS1
Takes place in: nucleoplasm
Positive regulators: MYC2
References, PMID: 16146529
Followed by: step 18, step 7, step 13, step 23, step 11

7. Expression of MADS6
Reaction: MADS6 gene (LOC4330328) -> MADS6
Takes place in: nucleoplasm
Positive regulators: MADS1
References, PMID: 25917758
Followed by: step 8, step 14, step 15, step 10, step 16, step 12, step 17

8. Transcription of DL
Reaction: DL gene (LOC4332058) -> DL mRNA
Takes place in: nucleoplasm
Inhibitors (-): MADS6
References, PMID: 21784949
Followed by: step 9

9. Translation of DL
DL controls carpel identity and acts mutually and antagonistically to the class B gene, SPW1 (Nagasawa et al., 2003).
Reaction: DL mRNA -> DL
Takes place in: nucleoplasm
References, PMID: 12506001

10. Expression of MADS3
Reaction: MADS3 gene (LOC9271572) -> MADS3
Takes place in: nucleoplasm
Positive regulators: MADS6
References, PMID: 21784949
Followed by: step 11

11. Formation of MADS1:MADS3 heterodimer
OsMADS1 physically interacts with OsMADS3, OsMADS58, and OsMADS13 (Hu et al., 2015).
Reaction: MADS3 + MADS1 -> MADS1:MADS3 heterodimer
Takes place in: nucleoplasm
Where:
  MADS1:MADS3 heterodimer = complex of MADS1, MADS3
References, PMID: 25917758

12. Expression of MADS58
Reaction: MADS58 gene (LOC4338067) -> MADS58
Takes place in: nucleoplasm
Positive regulators: MADS6
Followed by: step 13

13. Formation of MADS1:MADS58 heterodimer
OsMADS1 physically interacts with OsMADS3, OsMADS58, and OsMADS13 (Hu et al., 2015).
Reaction: MADS58 + MADS1 -> MADS1:MADS58 heterodimer
Takes place in: nucleoplasm
Where:
  MADS1:MADS58 heterodimer = complex of MADS1, MADS58
References, PMID: 25917758

14. Transcription of MADS8
Reaction: MADS8 gene (LOC4347517) -> MADS8 mRNA
Takes place in: nucleoplasm
Positive regulators: MADS6
References, PMID: 21784949

15. Transcription of MADS7
Reaction: MADS7 gene (LOC4346134) -> MADS7 mRNA
Takes place in: nucleoplasm
Positive regulators: MADS6
References, PMID: 21784949

16. Expression of MADS4
Reaction: MADS4 gene (LOC4338842) -> MADS4
Takes place in: nucleoplasm
Positive regulators: MADS6

17. Expression of SPW1
Reaction: SPW1 gene (LOC4342047) -> SPW1 (MADS16)
Takes place in: nucleoplasm
Positive regulators: MADS6
References, PMID: 21784949, 12506001

18. Transcription of MADS34
Reaction: MADS34 gene (LOC4334141) -> MADS34 mRNA
Takes place in: nucleoplasm
Positive regulators: GRF6
Inhibitors (-): MADS1

19. Expression of FDML1
OsMADS6 directly activates the expression of OsFDML1 (Tao et al., 2018).
Reaction: FDML1 gene (LOC4329065) [nucleoplasm] -> FDML1 (Os02g0293300) [cytosol]
References, PMID: 29717020
Followed by: step 20

20. Formation of FDML1:FDML2 heterodimer
OsFDML1 forms heterodimers with OsFDML2 to regulate rice flower development, probably via DNA methylation modification (Tao et al., 2018).
Reaction: FDML1 (Os02g0293300) + FDML2 (Os01g0126600) -> FDML1:FDML2 heterodimer
Takes place in: cytosol
Where:
  FDML1:FDML2 heterodimer = complex of FDML1 (Os02g0293300), FDML2 (Os01g0126600)
References, PMID: 29717020
Followed by: step 21

21. Translocation of FDML1:FDML2 heterodimer
OsFDML1:OsFDML2 protein heterodimer formed in cytosol moves to nucleus to regulate rice flower development via DNA methylation modification (Tao et al., 2018).
Reaction: FDML1:FDML2 heterodimer [cytosol] -> FDML1:FDML2 heterodimer [nucleoplasm]
References, PMID: 29717020

22. Expression of MADS13
OsMADS13 is the ortholog of ZAG2 and ZMM1 and play a role in rice ovule and seed development. OsMADS13 mutant is female sterile and the ovules are converted into carpelloid structures. Genetic interaction of OsMADS3, DROOPING LEAF, and OsMADS13 in specifying rice floral organ identities and meristem determinacy. OsMADS3 plays a synergistic role with OsMADS13 in both ovule development and floral meristem termination.
Reaction: MADS13 gene -> MADS13
Takes place in: nucleoplasm
References, PMID: 21444646, 17640358, 10528264, 17877710
Followed by: step 23

23. Formation of MADS1:MADS13 heterodimer
OsMADS1 physically interacts with OsMADS3, OsMADS58, and OsMADS13 (Hu et al., 2015).
Reaction: MADS13 + MADS1 -> MADS1:MADS13 heterodimer
Takes place in: nucleoplasm
Where:
  MADS1:MADS13 heterodimer = complex of MADS1, MADS13
References, PMID: 25917758

24. Expression of MADS14
OsMADS14 mainly regulates the identities of inner floral organs (lodicule and stamen) (Wu et al., 2016).
Reaction: MADS14 gene (LOC4334140) -> MADS14
Takes place in: nucleoplasm
References, PMID: 27689766
Followed by: step 25

25. Formation of MADS14:MADS15 heterodimer
OsMADS14 and OsMADS15 function together in a dose‐dependent manner by antagonizing class C genes. OsMADS14 together with OsMADS15 are essential for reprogramming gene regulatory networks for cell and meristem differentiation (Wu et al., 2016).
Reaction: MADS14 + MADS15 -> MADS14:MADS15 heterodimer
Takes place in: nucleoplasm
Where:
  MADS14:MADS15 heterodimer = complex of MADS14, MADS15
References, PMID: 27689766

26. Transcription of MADS17
Reaction: MADS17 gene (LOC4336762) -> MADS17 mRNA
Takes place in: nucleoplasm

27. Expression of MADS2
OsMADS2 controls the shape and fleshy characteristics of the second-whorl floret organ by regulating cell proliferation and by maintaining a unique differentiation pattern. Knockdown of OsMADS2 perturbs the lodicule differentiation, creating cell types present in more peripheral floral organs. High level OsMADS2 expression is restricted to specific regions of lodicules and expression is generally downregulated in stamens. OsMADS2 expression promotes second-whorl-specific cell differentiation throughout the lodicule as the transformed organs have dramatic alterations in vascular differentiation.
Reaction: MADS2 gene (LOC4325001) -> MADS2
Takes place in: nucleoplasm
References, PMID: 17409064, 14704206

Genes (sub-pathways included) (46): AP2-1, DL, GF14C, GRF6, HD3A, LOC4325001, LOC4329065, LOC4330328, LOC4332058, LOC4332059, LOC4334140, LOC4334141, LOC4336762, LOC4338067, LOC4338842, LOC4342047, LOC4342214, LOC4346134, LOC4347031, LOC4347517, LOC9271572, MADS1, MADS13, MADS14, MADS15, MADS16, MADS17, MADS2, MADS3, MADS34, MADS4, MADS58, MADS6, MADS7, MADS8, MYC2, Os01g0126600, Os02g0293300, Os06g0136900, Os09g0306800, Os09g0410500, Os09g0540800, miR172a, miR172b, miR172c, miR172d